Drug: Bisoprolol fumarate (JP19/USP)
KEGG drug D00634
Also called: Zebeta (TN)

[Properties]
Formula: (C18H31NO4)2. C4H4O4
Exact mass: 766.4616
Mol weight: 766.96

[Efficacy]
Antihypertensive, Vasodilator, beta1-Adrenergic receptor antagonist

[Diseases]
Hypertension

[Targets]
ADRB1

[Pathways of the targets]
Calcium signaling pathway (hsa04020)
cGMP-PKG signaling pathway (hsa04022)
cAMP signaling pathway (hsa04024)
Neuroactive ligand-receptor interaction (hsa04080)
Adrenergic signaling in cardiomyocytes (hsa04261)
Dilated cardiomyopathy (hsa05414)

[Class]
Cardiovascular agent
DG01466  Adrenergic receptor antagonist
DG01464  beta-Adrenergic receptor antagonist (Beta blocker)
DG01461  beta1-Adrenergic receptor antagonist
DG01653  Antiarrhythmics
DG01806  Class II antiarrhythmic agent
DG03231  Antihypertensive

[Products]
BISOPROLOL (Bryant Ranch Prepack), BISOPROLOL (Bryant Ranch Prepack), BISOPROLOL (Bryant Ranch Prepack), BISOPROLOL (TruPharma), BISOPROLOL FUMARATE (Advagen Pharma), BISOPROLOL FUMARATE (Alembic Pharmaceuticals Limited), BISOPROLOL FUMARATE (Alembic Pharmaceuticals), BISOPROLOL FUMARATE (American Health Packaging), BISOPROLOL FUMARATE (Aurobindo Pharma Limited), BISOPROLOL FUMARATE (AvPAK), BISOPROLOL FUMARATE (Bryant Ranch Prepack), BISOPROLOL FUMARATE (Bryant Ranch Prepack), BISOPROLOL FUMARATE (Bryant Ranch Prepack), BISOPROLOL FUMARATE (Bryant Ranch Prepack), BISOPROLOL FUMARATE (Golden State Medical Supply), BISOPROLOL FUMARATE (Harman Finochem Limited), BISOPROLOL FUMARATE (Natco Pharma USA LLC), BISOPROLOL FUMARATE (NorthStar Rx LLC), BISOPROLOL FUMARATE (Novitium Pharma LLC), BISOPROLOL FUMARATE (PD-Rx Pharmaceuticals), BISOPROLOL FUMARATE (PD-Rx Pharmaceuticals), BISOPROLOL FUMARATE (Preferred Pharmaceuticals), BISOPROLOL FUMARATE (Proficient Rx LP), BISOPROLOL FUMARATE (Rising Pharma Holdings), BISOPROLOL FUMARATE (Solco Healthcare US), BISOPROLOL FUMARATE (Sun Pharmaceutical Industries Limited), BISOPROLOL FUMARATE (TruPharma LLC), BISOPROLOL FUMARATE (Unichem Pharmaceuticals (USA)), BISOPROLOL FUMARATE (Viona Pharmaceuticals), BISOPROLOL FUMARATE (Zydus Lifesciences Limited)

[Classification]
Anatomical Therapeutic Chemical (ATC) classification > C CARDIOVASCULAR SYSTEM > C07 BETA BLOCKING AGENTS > C07A BETA BLOCKING AGENTS > C07AB Beta blocking agents, selective > C07AB07 Bisoprolol
USP drug classification > Cardiovascular Agents > Beta-adrenergic Blocking Agents > Beta-1 Selective > Bisoprolol
Therapeutic category of drugs in Japan > 2  Agents affecting individual organs > 21  Cardiovascular agents > 212  Antiarrhythmic agents > 2123  Beta blockers
Drug groups > Cardiovascular agent > DG01466  Adrenergic receptor antagonist > DG01464  beta-Adrenergic receptor antagonist (Beta blocker) > DG01461  beta1-Adrenergic receptor antagonist > DG00316  Bisoprolol
Drug groups > Cardiovascular agent > DG01653  Antiarrhythmics > DG01806  Class II antiarrhythmic agent > DG00316  Bisoprolol
Drug groups > Cardiovascular agent > DG03231  Antihypertensive > DG00316  Bisoprolol
Drug classes > Cardiovascular agent > DG03231  Antihypertensive
Drug classes > Cardiovascular agent > DG01653  Antiarrhythmics
Target-based classification of drugs > G Protein-coupled receptors > Rhodopsin family > Adrenaline > ADRB1
Drugs listed in the Japanese Pharmacopoeia > Chemicals

[Comment]
Propranolol derivative
Therapeutic category: 2123
ATC code: C07AB07
Chemical structure group: DG00316
Product (DG00316): D02342<JP> D00634<JP/US>
Product (mixture): D10275<US>

[Cross-references]
CAS: 104344-23-2
PubChem: 7847700
ChEBI: 3128
LigandBox: D00634
NIKKAJI: J440.988D
